Caption: roGFP2 interactions with the glutathione system (adapted from Meyer and Dick 2010). Glutathione peroxidases (GPx) oxidize GSH to GSSG in response to peroxides, including H2O2 and lipid hydroperoxides (LOOHs), thus increasing the glutathione redox potential (EGSH). Abbreviations: LOH, reduced lipid oxide; Se–, reduced selenocyteine; SeOH, oxidized selenocyteine; SeSG, glutathionylated selenocysteine. In response to the increase in GSSG, one of the engineered vicinal cysteines of roGFP2 becomes S-glutathionylated by glutaredoxin (Grx). Glutathionylation in turn causes disulfide bond formation and alteration of the spectral properties of the GFP fluorophore. In the reductive pathway, Grx catalyzes the reduction of roGFP2 disulfide bonds through deglutathionylation as GSSG levels decrease and normal levels of GSH are reestablished by glutathione reductase (GR), at the expense of NADPH, causing a renormalization of EGSH. Glucose and the pentose-phosphate pathway (PPP) create NADPH, which is used by GR to reduce GSSG to GSH.
Paper: Monitoring Intracellular Redox Changes in Ozone-Exposed Airway Epithelial Cells. Eugene A. Gibbs-Flournoy, et al. Environ Health Perspect. 2013 Mar;121(3):312-317. PMC3621206, F1
Pathway figure: roGFP2 interactions with the glutathione system (adapted from Meyer and Dick 2010)
